Pathway figure: E-selectin ligand-1 controls circulating prostate cancer cell rolling/adhesion and metastasis
Paper: E-selectin ligand-1 controls circulating prostate cancer cell rolling/adhesion and metastasis. Sayeda Yasmin-Karim, et al. Oncotarget. 2014 Dec;5(23):12097-12110. PMC4322988, F7
Text mining of the figure suggests these Homo sapiens genes: MAPK3, CXCL12, ACTA1, GLG1, MAP2K2, MAPK1, HRAS, ACTA2, ACTG2, MAP2K1, CXCR4, ACTG1, ACTB, NRAS, KRAS, FOS, ACTC1

Caption: PCa cells express high level of E-selectin ligand, ESL-1, which mediates the rolling/adhesion of PCa cells on endothelial surface through the RAS-ERK- MAP kinase pathway.
